Pathway: selenocysteinyl-tRNA(Sec) biosynthesis
Organism: Brucella melitensis biotype 2 (strain ATCC 23457)

Class: Aminoacyl-tRNA biosynthesis

Sub-pathway: L-seryl-tRNA(Sec) from L-serine and tRNA(Sec)
Step 1 of 1: Serine--tRNA ligase, gene serS (BMEA_A0923), UniProt C0RIL8, EC 6.1.1.11
  tRNA(Ser) + L-serine + ATP = L-seryl-tRNA(Ser) + AMP + diphosphate + H(+) [RHEA:12292]
  tRNA(Sec) + L-serine + ATP = L-seryl-tRNA(Sec) + AMP + diphosphate + H(+) [RHEA:42580]
  Location: Cytoplasm
  Function: Catalyzes the attachment of serine to tRNA(Ser). Is also able to aminoacylate tRNA(Sec) with serine, to form the misacylated tRNA L-seryl-tRNA(Sec), which will be further converted into selenocysteinyl-tRNA(Sec).
  Evidence for the pathway: by sequence model
